# MRC2
Organism: Homo sapiens
Identifier: Q9UBG0
Protein name: C-type mannose receptor 2

Regulation collected from pathway and interaction resources:
1. CER1 (Cerberus) acts on MRC2 [CellTalkDB; PMID 32103204]
2. LGALS9 (Galectin-9) acts on MRC2 [CellTalkDB; PMID 32103204]
3. Signalling regulators without a cited paper, each acts on MRC2: PLAU [CellTalkDB, EMBRACE, Fantom5, STRING, iTALK]

Intercellular roles and location: cell surface, extracellular, intracellular, plasma membrane transmembrane, receptor, transmembrane, transmembrane predicted